Relations of Homo sapiens PIGV in KEGG, through Pathway Commons
The pairs below are inferred automatically from reactions and complexes. Any citations are for those, not for the pair itself.

PIGV catalyses a step that follows the step catalysed by ALG10; ALG12; ALG3; ALG5; ALG6; ALG8; ALG9; DOLK; DOLPP1; DPAGT1; PIGB; PIGM [PMID 11226175, 15623507, 15635094]; PIGX [PMID 11226175, 15623507, 15635094]; PIGZ; POMT1.
PIGV catalyses a step that precedes the step catalysed by ALG10 [PMID 15623507]; ALG12; ALG3; ALG5; ALG6; ALG8; ALG9; DOLK; DPAGT1; PIGB [PMID 8861954, 15623507, 15720390]; PIGM; PIGX; PIGZ; POMT1.